Spn function
Spalten, a protein containing Gα-protein-like and PP2C domains, is essential for cell-type differentiation in Dictyostelium. Laurence Aubry, et al. Genes Dev. 1998 May 15;12(10):1525-1538. PMC316834, F8

Model for Spn function. The results indicate that Spn is required for prestalk cell differentiation and would be part of a complex network, including the Dictyostelium STAT () and the signaling molecules DIF and cAMP (see text for details). Under the appropriate signal, it is possible that the Gα-like domain acts as a molecular switch allowing the activation of the phosphatase domain. Once active, Spn, by antagonizing the effect of a Ser/Thr kinase, may either activate a pathway required for the prestalk differentiation process or inhibit a negative regulator responsible for a block of this pathway.

Possible Homo sapiens genes, matched automatically to the figure's text: STAT3, STAT2, STAT1, STAT4, STAT6, TNF, STAT5A, THRB, THRA, STAT5B
